Flecainide
organism not stated, Comparative Toxicogenomics Database, MeSH D005424

Flecainide results in decreased activity of protein:
- KCND3 (PMID 23261645)
